Organism: Arabidopsis thaliana
Source: PlantGSEA

Genes (155):
ACLA-1, ACLA-2, ACLA-3, ACLB-1, ACLB-2, ACO1, ACO2, ACO3, AT1G31910, AT1G54220, AT1G56190, AT2G18620, AT2G20420, AT2G34590, AT3G04050, AT3G13930, AT3G14510, AT3G14530, AT3G20160, AT3G25960, AT3G29430, AT3G32040, AT3G49160, AT3G50520, AT3G52990,
AT3G54250, AT3G55410, AT3G55650, AT3G55810, AT4G16155, AT4G26390, AT4G26910, AT5G08300, AT5G08570, AT5G14590, AT5G23250, AT5G42740, AT5G55070, AT5G56350, AT5G58330, AT5G63680, AT5G65750, ATCS, c-NAD-MDH1, c-NAD-MDH2, c-NAD-MDH3, CDPMEK, cICDH, CLA1, CSY1,
CSY2, CSY3, CSY5, CYP51G1, DWF1, DWF5, DXPS1, DXPS3, DXR, E1 ALPHA, EMB3003, ENO1, FBA1, FBA2, FBA4, FBA5, FBA6, FBA7, FBA8, FK, FPS1, FPS2, FUM1, FUM2, GAPA,
GAPA-2, GAPB, GAPC1, GAPC2, GAPCP-1, GAPCP-2, GGPS1, GGPS2, GGPS3, GGPS4, GGPS6, HDR, HDS, HKL3, HMG1, HMG2, HMGS, HXK1, HXK2, HXK3, HYD1, IAR4, ICDH, IDH-III, IDH-IV,
IDH-V, IDH-VI, IDH1, IDH2, iPGAM1, iPGAM2, IPP1, IPP2, ISPD, ISPF, LAS1, LOS2, LPD1, LTA3, MAB1, MDH, MK, mMDH1, mMDH2, mtLPD1, mtLPD2, MVD1, NAD-ME2, NADP-ME1, NADP-ME2,
NADP-ME3, NADP-ME4, PDE345, PDH-E1 ALPHA, PDH-E1 BETA, PFK1, PFK3, PFK4, PFK5, PFK6, PFK7, PGI1, PGK, PGK1, PKP-BETA1, PKp3, PMDH1, PMDH2, SDH1-1, SDH1-2, SDH2-1, SDH2-2, SDH2-3, SMO2-1, SQE3,
SQP2, SQS1, SQS2, STE1, XF1

Gene set: KEGG_BIOSYNTHESIS_OF_ALKALOIDS_DERIVED_FROM_TERPENOID_AND_POLYKETIDE
Biosynthesis of alkaloids derived from terpenoid and polyketide
Collection: other
